sed (ZFIN:ZDB-GENE-070117-2404)
GO-CAM causal activity model. Organism: Danio rerio.

Annotated activities:
- ZDB-GENE-070117-2404 acts causally upstream of or within otolith formation [mutant phenotype: PMID 9007247]